Reaction: corticosterone,reduced-adrenal-ferredoxin:oxygen oxidoreductase (18-hydroxylating)
KEGG reaction R03262

## Equation
Corticosterone + 2 Reduced adrenal ferredoxin + Oxygen + 2 H+ <=> 18-Hydroxycorticosterone + 2 Oxidized adrenal ferredoxin + H2O

## Compounds
H2O (C00001, H2O)
Oxygen (C00007, O2)
H+ (C00080, H)
Reduced adrenal ferredoxin (C00662)
Oxidized adrenal ferredoxin (C00667)
18-Hydroxycorticosterone (C01124, C21H30O5)
Corticosterone (C02140, C21H30O4)

## Substrate-product pairs
18-Hydroxycorticosterone / Corticosterone (RC00257)

## Pathways
Steroid hormone biosynthesis (map00140)
Metabolic pathways (map01100)

## Modules
C21-Steroid hormone biosynthesis, progesterone => corticosterone/aldosterone (M00108)

## Enzymes
1.99.1.8 Deleted entry (EC 1.14.15.4)
corticosterone 18-monooxygenase (EC 1.14.15.5)

## Orthologs
steroid 11beta-monooxygenase / corticosterone 18-monooxygenase (CYP11B2, K07433): human CYP11B2

## Cross-references
RHEA: 11875
